Organism: Danio rerio (Zebrafish) (Brachydanio rerio)

Sub-pathway: phosphatidylcholine from phosphocholine
Step 2 of 2: Cholinephosphotransferase 1, gene chpt1, UniProt Q7ZW02, EC 2.7.8.2
  CDP-choline + a 1,2-diacyl-sn-glycerol => a 1,2-diacyl-sn-glycero-3-phosphocholine + CMP + H(+) [RHEA:32939]
  1-octadecanoyl-2-(5Z,8Z,11Z,14Z-eicosatetraenoyl)-sn-glycerol + CDP-choline => 1-octadecanoyl-2-(5Z,8Z,11Z,14Z-eicosatetraenoyl)-sn-glycero-3-phosphocholine + CMP + H(+) [RHEA:54344]
  1-hexadecanoyl-2-(9Z-octadecenoyl)-sn-glycerol + CDP-choline => 1-hexadecanoyl-2-(9Z-octadecenoyl)-sn-glycero-3-phosphocholine + CMP + H(+) [RHEA:54244]
  1-hexadecanoyl-2-(4Z,7Z,10Z,13Z,16Z,19Z-docosahexaenoyl)-sn-glycerol + CDP-choline => 1-hexadecanoyl-2-(4Z,7Z,10Z,13Z,16Z,19Z-docosahexaenoyl)-sn-glycero-3-phosphocholine + CMP + H(+) [RHEA:54332]
  1,2-dioctanoyl-sn-glycerol + CDP-choline => 1,2-dioctanoyl-sn-glycero-3-phosphocholine + CMP + H(+) [RHEA:54232]
  Cofactors: Mg(2+), Mn(2+)
  Location: Golgi apparatus membrane; Multi-pass membrane protein
  Evidence for the pathway: by similarity

Pathway: phosphatidylcholine biosynthesis (phospholipid metabolism) in Danio rerio (Zebrafish) (Brachydanio rerio).
